A KEGG ortholog group

Functional classification
  KEGG Orthology (KO) > Brite Hierarchies > Protein families: signaling and cellular processes > Transporters
  Transporters > Other transporters > Others

Name of this ortholog: vacuolar transporter chaperone complex subunit 1
KEGG ortholog K27690
Symbol: VTC1

Genes in model organisms
  Saccharomyces cerevisiae (budding yeast): VTC1
  Schizosaccharomyces pombe (fission yeast): nrf1

Cross-references
  COG: COG5264
  TC: 9.B.51.1

References
  Hothorn M et al. Catalytic core of a membrane-associated eukaryotic polyphosphate polymerase. Science 324:513-6 (2009) PMID:19390046
  Muller O et al. The Vtc proteins in vacuole fusion: coupling NSF activity to V(0) trans-complex formation. EMBO J 21:259-69 (2002) PMID:11823419
